Enzyme: glycyl endopeptidase
EC 3.4.22.25
Class: Hydrolases > Acting on peptide bonds (peptidases) > Cysteine endopeptidases
Also called: papaya peptidase B; papaya proteinase IV; glycine-specific proteinase; chymopapain; Papaya proteinase 4; PPIV; chymopapain M

## Reaction
- Preferential cleavage: Gly!, in proteins and small molecule substrates

## Comment
- From the papaya plant, Carica papaya. Not inhibited by chicken cystatin, unlike most other homologues of papain, but in peptidase family C1 (papain family)

## Orthologs
- glycyl endopeptidase (PPIV, K20740)

## History
- EC 3.4.22.25 created 1992

## References
- Polgar L. Isolation of highly active papaya peptidases A and B from commercial chymopapain. Biochim Biophys Acta 658:262-9 (1981) PMID:7018581
- Buttle DJ et al. Affinity purification of the novel cysteine proteinase papaya proteinase IV, and papain from papaya latex. Biochem J 261:469-76 (1989) PMID:2505761
- Ritonja A et al. Papaya proteinase IV amino acid sequence. FEBS Lett 258:109-12 (1989) PMID:2591528
- Buttle DJ et al. Selective cleavage of glycyl bonds by papaya proteinase IV. FEBS Lett 260:195-7 (1990) PMID:2404797
- Buttle DJ et al. Interactions of papaya proteinase IV with inhibitors. FEBS Lett 262:58-60 (1990) PMID:1690669
